Reaction: UDPglucose + Prenol <-> UDP + 3-Methyl-2-butenyl beta-D-glucoside (SABIO-RK)
MetaNetX Reaction: MNXR144402

Sorghum bicolor: cyanohydrin beta-glucosyltransferase (EC 2.4.1.85), UGT85B1 (Q9SBL1). Source: The in vitro substrate regiospecificity of recombinant UGT85B1, the cyanohydrin glucosyltransferase from Sorghum bicolor (PMID 12946413).
  Prenol + UDPglucose => UDP + 3-Methyl-2-butenyl beta-D-glucoside; rate law Michaelis-Menten; recombinant; pH 7.5, 30 °C; kcat 0.91 s^-1, concentration(UDPglucose) 0.0002 M, Km(Prenol) 0.0103 M, concentration(unknown compound) 0.0021 mg/ml, kcat/Km(Prenol) 90 M^-1 s^-1